Olfr456: innate immunity interactions
Curated in InnateDB. Organism: Mus musculus.

- Complex of 291 interactors (physical association; G3bp1 rna, Mug1 rna, Sepsecs rna, Kif24 rna, Rtn3 rna, Tmem210 rna, Bpifb5 rna, Bcas1 rna, Mamld1 rna, 4933411K16Rik rna, Mfge8 rna, Tead3 rna, Cope rna, P4htm rna, Dnttip1 rna, Rab11fip2 rna, Dnajc10 rna, Src rna, Fbxo28 rna, Fstl4 rna, Mrpl15 rna, Zc3h10 rna, Mob3b rna, Mt4 rna, Bdkrb1 rna, Hmox1 rna, 6030452D12Rik rna, Ubr3 rna, Ikbke rna, Ctnna1 rna, Dcaf7 rna, Kndc1 rna, Camk1g rna, Dcaf5 rna, Hira rna, Ranbp2 rna, Kpnb1 rna, Mink1 rna, BC025446 rna, 1700019G17Rik rna, Ddx17 rna, Taar9 rna, Pgf rna, Mapk8ip2 rna, Rps2 rna, Slc25a4 rna, Chid1 rna, Slc25a1 rna, Pycrl rna, Tmprss3 rna, Gm6460 rna, Draxin rna, Tnxb rna, Fus rna, Rangap1 rna, Stk17b rna, Gtpbp6 rna, Fgfr4 rna, Miox rna, 2310061C15Rik rna, Tnrc6c rna, Nlrc5 rna, Epn1 rna, Dlst rna, Neu1 rna, Asb13 rna, Rere rna, Luc7l2 rna, Srsf1 rna, Ccnc rna, Ebf4 rna, Chd4 rna, Mknk2 rna, Hadh rna, Scarf2 rna, 2310036O22Rik rna, Acsf2 rna, Cxcr4 rna, Ddi2 rna, Mtch2 rna, Zfp692 rna, Ifngr2 rna, March6 rna, Rundc3a rna, Snhg3 rna, Kpna2 rna, Sox15 rna, BC005537 rna, Hdac10 rna, Pcsk7 rna, Npm3 rna, Pfkl rna, Gabarap rna, Serpina10 rna, Ddx51 rna, Sdk2 rna, Csnk1g2 rna, Pi4ka rna, Rnf115 rna, Sumo3 rna, Gnpat rna, Masp2 rna, Tbrg4 rna, Vamp2 rna, Sdf2l1 rna, Alg9 rna, Cth rna, Parvg rna, Tssk5 rna, Sh3rf1 rna, Zranb2 rna, Sec24c rna, Recql5 rna, Psmd6 rna, Parl rna, Rsl24d1 rna, Rnf5 rna, Mdn1 rna, Rab4b rna, Rexo1 rna, Thumpd3 rna, Atp13a2 rna, Pou2af1 rna, Timm23 rna, Chd3 rna, Tmbim6 rna, Ifrd2 rna, Srsf5 rna, Gnas rna, Smg5 rna, Hnrnpab rna, Mal rna, Pex19 rna, Srpr rna, Rnf4 rna, Olfr1163 rna, Traf2 rna, Bap1 rna, Aspa rna, Shisa5 rna, Acaca rna, Ddx50 rna, Olfr684 rna, Rbx1 rna, Coq6 rna, Dtnb rna, Eif4g1 rna, Morc2a rna, Opn5 rna, Anapc2 rna, Lrrc33 rna, Rabggtb rna, Pdia6 rna, Tcf3 rna, Glt8d1 rna, Wdr61 rna, Inhbb rna, Adnp2 rna, Ilf3 rna, Ubp1 rna, Ranbp3 rna, R3hdm1 rna, Mcm7 rna, Xrn2 rna, Hiat1 rna, Mcm4 rna, Pa2g4 rna, P2rx4 rna, Dand5 rna, Slc29a1 rna, Elovl1 rna, Ccna2 rna, Rbm38 rna, Dtymk rna, Appbp2 rna, ORF61 rna, Mef2d rna, Mkrn1 rna, Tkt rna, Ddx49 rna, Dgkz rna, Amy1 rna, Nat10 rna, Ankzf1 rna, Cabin1 rna, Ptp4a2 rna, Lactb2 rna, Pml rna, Imp3 rna, Polr2d rna, Bst2 rna, Emd rna, 2010204K13Rik rna, D4Wsu53e rna, Lrrc71 rna, Rcl1 rna, Arhgap23 rna, Ahcy rna, Bhlhe40 rna, Cyb5r1 rna, Bag3 rna, Ivns1abp rna, Lphn1 rna, Ak2 rna, Spcs3 rna, Tug1 rna, Nedd8 rna, B4galt1 rna, Pitpnm2 rna, 2410001C21Rik rna, Actc1 rna, Rasal1 rna, Rnf123 rna, TDPOZ1 rna, 1300001I01Rik rna, Xrcc6bp1 rna, Rer1 rna, Cyb5b rna, Pcnp rna, Stmn1 rna, Nup62 rna, Gna11 rna, Ncapd2 rna, Dpp7 rna, Vipas39 rna, Arfgap1 rna, Cd72 rna, Mll2 rna, Klhdc2 rna, Mll3 rna, Rmnd1 rna, 2810008D09Rik rna, Wdr77 rna, Slc35c2 rna, Tlk2 rna, Pdcd6 rna, Irf3 rna, Rgl2 rna, Rrnad1 rna, Clk1 rna, BC005624 rna, Zcchc17 rna, Fermt3 rna, Dync1li1 rna, Ing4 rna, Ace rna, Mettl22 rna, Tef rna, Dnaja3 rna, Pafah1b3 rna, Pdcd11 rna, Atp2a1 rna, Sall1 rna, Ctsa rna, Atg4d rna, Rbm6 rna, Slc25a12 rna, Psmb7 rna, Dctn2 rna, Ino80 rna, Chtop rna, Fbxl3 rna, Bmi1 rna, Csnk1d rna, Arl1 rna, Clcn4-2 rna, Tuba3a rna, Oxct1 rna, Trim25 rna, Tbc1d23 rna, Pnp rna, Mbtd1 rna, Trim11 rna, Akt3 rna, Kif1c rna, Prpsap1 rna, Smap2 rna, Larp1 rna, Olfr456 rna, Supt4h1 rna, Spata2 rna, Uhrf1bp1l rna, Sae1 rna). rna immunoprecipitation, B cell, spleen, PMID 23553835